nostocyclamide M (cpd22664) in ModelSEED biochemistry

formula C20H22N6O4S3, charge 0, mass 506.0; SMILES CSCC[C@H]1NC(=O)c2csc(n2)CNC(=O)c2nc(oc2C)[C@H](C)NC(=O)c2csc1n2; InChIKey DMFUPHMBLSJHNR-GXSJLCMTSA-N

MetaCyc CPD-10396

Formed in:
- H2O [inside] + ATP [inside] + nostocyclamide M [outside] => ADP [inside] + Phosphate [inside] + H+ [inside] + nostocyclamide M [inside] (rxn18618, EC 3.6.3.23)